ADP-ribose/FAD diphosphatase
KEGG ortholog K18453
Symbol: NUDT23
EC: 3.6.1.13, 3.6.1.18

[Reactions catalysed]
- FAD + H2O <=> AMP + FMN (R00160)
- ADP-ribose + H2O <=> AMP + D-Ribose 5-phosphate (R01054)

[Pathways]
- Purine metabolism (map00230)
- Riboflavin metabolism (map00740)
- Metabolic pathways (map01100)

[Functional classification]
- Enzymes > 3. Hydrolases > 3.6  Acting on acid anhydrides > 3.6.1  In phosphorus-containing anhydrides > 3.6.1.13  ADP-ribose diphosphatase
- Enzymes > 3. Hydrolases > 3.6  Acting on acid anhydrides > 3.6.1  In phosphorus-containing anhydrides > 3.6.1.18  FAD diphosphatase

[Genes in model organisms]
- Arabidopsis thaliana (thale cress): NUDX23
- Oryza sativa japonica (Japanese rice): 4347801

[Cross-references]
- GO: 0047631 0047884

[References]
- Ogawa T et al. Molecular characterization of organelle-type Nudix hydrolases in Arabidopsis. Plant Physiol 148:1412-24 (2008) doi:10.1104/pp.108.128413
